2-C-methyl-D-erythritol 2,4-cyclodiphosphate synthase (gene ISPF, UniProt Q8A0Y7, HMDBP12260); also called MECDP-synthase, MECPP-synthase, MECPS

Organism: Bacteroides thetaiotaomicron VPI-5482
EC: 4.6.1.12
Specific function: Involved in the biosynthesis of isopentenyl diphosphate (IPP) and dimethylallyl diphosphate (DMAPP), two major building blocks of isoprenoid compounds. Catalyzes the conversion of 4-diphosphocytidyl-2-C-methyl-D-erythritol 2-phosphate (CDP-ME2P) to 2-C-methyl-D-erythritol 2,4-cyclodiphosphate (ME-CPP) with a corresponding release of cytidine 5-monophosphate (CMP).
Domains: YgbB (PF02542)

Associated metabolites
2-C-Methyl-D-erythritol

Pathways
Biosynthesis of secondary metabolites (map01110); isopentenyl diphosphate biosynthesis via DXP pathway; Terpenoid backbone biosynthesis (map00900)

Gene Ontology
Biological process: terpenoid biosynthetic process; isopentenyl diphosphate biosynthetic process, methylerythritol 4-phosphate pathway
Molecular function: metal ion binding; 2-C-methyl-D-erythritol 2,4-cyclodiphosphate synthase activity

References
PMID 12663928